# Fur regulon

Organism: Staphylococcus epidermidis ATCC 12228
Source: RegPrecise 3
Regulator type: Transcription factor
Regulation mode: repressor
Size: 20 genes in 10 operons
Method: comparative genomics reconstruction; positions are relative to the first gene's start codon

Regulated operons:
- citB. Site: ATTGATAACCATTCTCAAT at -198 (score 6.1). Genes: citB (SE1032): aconitate hydratase.
- SE1101-arlR-arlS. Sites: ATTGATAATCATTtTCAAT at 28 (score 6.5); ATTGATAATGATTgTCAAT at 61 (score 6.2). Genes: SE1101: hypothetical protein; arlR (SE1100): response regulator ArlR; arlS (SE1099): signal transduction histidine kinase ArlS.
- yfmC-yfmD-yfmE. Site: ATTGAGAATCGTTATCAAT at -52 (score 6.1). Genes: yfmC (SE1768): iron(III) dicitrate ABC transporter binding protein; yfmD (SE1767): iron(III) dicitrate ABC transporter permease component; yfmE (SE1766): iron(III) dicitrate ABC transporter permease component.
- sstA-sstB-sstC-sstD. Site: AATGATAATCATTATCATT at -78 (score 6.7). Genes: sstA (SE0515): putative siderophore ABC transporter permease; sstB (SE0516): putative siderophore ABC transporter permease; sstC (SE0517): putative siderophore ABC transporter ATP-binding protein; sstD (SE0518): putative siderophore ABC transporter.
- SA1982-iucC-SA1980. Site: AATGATAATTATTATCAAT at -40 (score 6.6). Genes: SA1982 (SE1771): putative permease of the major facilitator superfamily; iucC (SE1770): putative aerobactin biosynthesis protein, IucA/IucC family; SA1980 (SE1769): putative amino acid racemase.
- SA0757. Site: ATTGATAATGGTTATCATG at -44 (score 6). Genes: SA0757 (SE0593): putative NAD(P)H nitroreductase.
- iucB. Site: ATTGATAATAATTATCATT at -81 (score 6.6). Genes: iucB (SE1772): putative aerobactin biosynthesis protein, IucA/IucC family.
- ftnA. Site: AATTAGAATAATTATTAAT at -128 (score 5.2). Genes: ftnA (SE1578): ferritin.
- fhuA. Site: TGTGATAATGATTATCAAT at -119 (score 6.2). Genes: fhuA (SE0421): ferrichrome transport ATP-binding protein FhuA.
- feoA-feoB. Site: AATGATAATGATTATTAAT at -36 (score 6.4). Genes: feoA (SE2115): putative ferrous iron transport protein A; feoB (SE2114): ferrous iron transport protein B.

Biological process: Iron homeostasis
Effector: Iron ion, (Fe2+)
Regulator family: FUR
Regulator locus tag: SE1182
Regulog: Fur - Staphylococcaceae
